# 14alpha,17beta-Dihydroxyandrost-4-en-3-one
KEGG compound C14627
Also called: 14-Hydroxytestosterone

Properties
  Formula: C19H28O3
  Exact mass: 304.2038
  Mol weight: 304.42

Cross-references
  CAS: 4075-20-1
  PubChem: 17395627
  ChEBI: 34158
  NIKKAJI: J337.159J
